Pathway figure: The GNB/LNB pathway and related enzymes
Paper: Bifidobacterium bifidum Lacto-N-Biosidase, a Critical Enzyme for the Degradation of Human Milk Oligosaccharides with a Type 1 Structure . Jun Wada, et al. Appl Environ Microbiol. 2008 Jul;74(13):3996-4004. PMC2446520, FIG. 1
Text mining of the figure suggests these Homo sapiens genes: ENG, GAL, GALT, GLE1, GALE

Caption: The GNB/LNB pathway and related enzymes. LNB (Galβ1,3GlcNAc) and GNB (Galβ1,3GalNAc) liberated from HMOs with a type 1 chain and mucin glycoproteins by LnbB and EngBF, respectively, might be captured by GL-BP, imported into the cell, and then phosphorolytically cleaved into Gal 1-P and the respective N-acetylhexosamines (GlcNAc and GalNAc). The former can undergo glycolysis via the Leloir-like pathway (GalE and GalT), and the latter can enter the aminosugar metabolic cycle after phosphorylation by NahK. Prior to the actions of LnbB and EngBF, α-1,2-fucosyl residues were removed by AfcA.
